8,11,14-Eicosatrienoic Acid
Paracyclopina nana, Comparative Toxicogenomics Database, MeSH D015126

Effects on cell and tissue processes:
- [2,2',4,4'-tetrabromodiphenyl ether affects unsaturated fatty acid biosynthetic process] which affects the abundance of 8,11,14-Eicosatrienoic Acid, in Body Regions (PMID 27825063)
